Regulon: NRB4 regulon
Species: Arabidopsis thaliana
Database: AGRIS AtRegNet
Regulator gene: AT1G15780, mediator of RNA polymerase II transcription subunit 15a-like protein

Targets (7):
- WRI1 (AT3G54320), Integrase-type DNA-binding superfamily protein: direct, PMID 7246098
- BCCP2 (AT5G15530), biotin carboxyl carrier protein 2: direct, PMID 7246098
- PKP-BETA1 (AT5G52920), plastidic pyruvate kinase beta subunit 1: direct, PMID 7246098
- KASI (AT5G46290), 3-ketoacyl-acyl carrier protein synthase I: direct, PMID 7246098
- KAS III (AT1G62640), 3-ketoacyl-acyl carrier protein synthase III: direct, PMID 7246098
- FAD2 (AT3G12120), fatty acid desaturase 2: direct, PMID 7246098
- SUS2 (AT5G49190), sucrose synthase 2: direct, PMID 7246098
